One subsystem of hanpo-GEM, a genome-scale metabolic model of Ogataea polymorpha: 15 reactions and 16 genes.

1. acetyl-CoA C-acetyltransferase, EC 2.3.1.9
   2 acetyl-CoA ⇌ acetoacetyl-CoA + CoA  (cytoplasm)
   Genes: Hanpo2_16634

2. acetyl-CoA C-acetyltransferase, EC 2.3.1.9
   2 acetyl-CoA ⇌ acetoacetyl-CoA + CoA  (mitochondrion)
   Genes: Hanpo2_16634

3. aldehyde dehydrogenase (acetylaldehyde, NAD), EC 1.2.1.5
   acetaldehyde + H2O + NAD → acetate + 2 H+ + NADH  (mitochondrion)
   Genes: Hanpo2_16764 or Hanpo2_50694 or Hanpo2_92047 or Hanpo2_92307 or Hanpo2_94101
   Evidence: PMID 15256563
   KEGG R00710

4. aldehyde dehydrogenase (acetylaldehyde, NADP), EC 1.2.1.5
   acetaldehyde + H2O + NADP(+) → acetate + 2 H+ + NADPH  (mitochondrion)
   Genes: Hanpo2_16609 or Hanpo2_16656 or Hanpo2_16764 or Hanpo2_50694 or Hanpo2_92047 or Hanpo2_92307 or Hanpo2_94101
   Evidence: PMID 15256563
   KEGG R00711

5. aldehyde dehydrogenase (indole-3-acetaldehyde, NAD), EC 1.2.1.5
   H2O + indol-3-ylacetaldehyde + NAD → 2 H+ + indole-3-acetate + NADH  (mitochondrion)
   Genes: Hanpo2_16764 or Hanpo2_50694 or Hanpo2_92047 or Hanpo2_92307 or Hanpo2_94101
   KEGG R02678

6. aldehyde dehydrogenase (indole-3-acetaldehyde, NADP), EC 1.2.1.5
   H2O + indol-3-ylacetaldehyde + NADP(+) → 2 H+ + indole-3-acetate + NADPH  (mitochondrion)
   Genes: Hanpo2_16609 or Hanpo2_16656 or Hanpo2_16764 or Hanpo2_50694 or Hanpo2_92047 or Hanpo2_92307 or Hanpo2_94101
   Evidence: PMID 9675847

7. Aminobutyraldehyde dehydrogenase, EC 1.2.1.5
   4-aminobutanal + H2O + NAD → gamma-aminobutyrate + 2 H+ + NADH  (mitochondrion)
   Genes: Hanpo2_16764 or Hanpo2_50694 or Hanpo2_92047 or Hanpo2_92307 or Hanpo2_94101
   KEGG R02549

8. saccharopine dehydrogenase (NADP, L-glutamate forming), EC 1.5.1.10
   H+ + L-allysine + L-glutamate + NADPH → H2O + L-saccharopine + NADP(+)  (cytoplasm)
   Genes: Hanpo2_77849
   Evidence: PMID 3123231
   KEGG R02315

9. saccharopine dehydrogenase (NAD, L-lysine forming), EC 1.5.1.7
   H2O + L-saccharopine + NAD → 2-oxoglutarate + H+ + L-lysine + NADH  (cytoplasm)
   Genes: Hanpo2_103592
   Evidence: PMID 3928261
   KEGG R00715

10. aldehyde dehydrogenase (acetaldehyde, NADP), EC 1.2.1.4
   acetaldehyde + H2O + NADP(+) → acetate + 2 H+ + NADPH  (cytoplasm)
   Genes: Hanpo2_16609 or Hanpo2_16764 or Hanpo2_50694 or Hanpo2_92047 or Hanpo2_92307 or Hanpo2_94101
   Evidence: PMID 15256563
   KEGG R00711

11. aldehyde dehydrogenase (indole-3-acetaldehyde, NADP), EC 1.2.1.4
   H2O + indol-3-ylacetaldehyde + NADP(+) → 2 H+ + indole-3-acetate + NADPH  (cytoplasm)
   Genes: Hanpo2_16609 or Hanpo2_16764 or Hanpo2_50694 or Hanpo2_92047 or Hanpo2_92307 or Hanpo2_94101

12. succinate-semialdehyde dehydrogenase (NADP), EC 1.2.1.16
   H2O + NADP(+) + succinic semialdehyde → 2 H+ + NADPH + succinate  (cytoplasm)
   Genes: Hanpo2_16609 or Hanpo2_16656 or Hanpo2_16764
   Evidence: PMID 11031268
   KEGG R00714

13. glycine-cleavage complex (lipoamide), EC 1.2.4.2, 1.4.4.2, 1.8.1.4, 2.1.2.10, 2.3.1.61
   dihydrolipoamide + NAD → H+ + lipoamide + NADH  (mitochondrion)
   Genes: (OLD_sce_YAL044C and Hanpo2_15592 and Hanpo2_91309 and Hanpo2_15589) or (Hanpo2_17478 and Hanpo2_91309 and Hanpo2_17421)
   KEGG R01698

14. oxoglutarate dehydrogenase (lipoamide), EC 1.2.4.2, 1.8.1.4, 2.3.1.61
   2-oxoglutarate + H+ + lipoamide → CO2 + S(8)-succinyldihydrolipoamide  (mitochondrion)
   Genes: Hanpo2_17478 and Hanpo2_91309 and Hanpo2_17421
   Evidence: PMID 10224250

15. oxoglutarate dehydrogenase (dihydrolipoamide S-succinyltransferase), EC 1.2.4.2, 1.8.1.4, 2.3.1.61
   CoA + S(8)-succinyldihydrolipoamide → dihydrolipoamide + succinyl-CoA  (mitochondrion)
   Genes: Hanpo2_17478 and Hanpo2_91309 and Hanpo2_17421
   Evidence: PMID 2178788

Genes: Hanpo2_16634, Hanpo2_16609, Hanpo2_16764, Hanpo2_50694, Hanpo2_92047, Hanpo2_92307, Hanpo2_94101, Hanpo2_16656, OLD_sce_YAL044C, Hanpo2_15592, Hanpo2_91309, Hanpo2_15589, Hanpo2_17478, Hanpo2_17421, Hanpo2_103592, Hanpo2_77849

Subsystem: Lysine degradation